Relations of Homo sapiens dITP(4-) in Recon X, through Pathway Commons
These relations were computed from reaction records, so a cited paper may support only one of the underlying steps.

dITP(4-) is produced from 2'-deoxyinosine-5'-diphosphate [PMID 7050910, 9099850].
dITP(4-) is used to produce 2'-deoxyinosine 5'-phosphate(2-) [PMID 11278832, 20081199]; 2'-deoxyinosine-5'-diphosphate [PMID 7050910, 9099850]; ATP(4-) [PMID 7050910, 9099850].
dITP(4-) reacts with ADP [PMID 7050910, 9099850].